Reaction: 6-phospho-D-glucono-1,5-lactone + Reduced coenzyme F420 + 4 H(+) = D-glucose 6-phosphate + coenzyme gamma-F420-2
Mass and charge balanced.
Compounds:
- 6-phospho-D-glucono-1,5-lactone (MNXM1104491; chebi:57955), C6H9O9P, charge -2, SMILES O=C1O[C@H](COP(=O)([O-])[O-])[C@@H](O)[C@H](O)[C@H]1O
- Reduced coenzyme F420 (MNXM1370085; seedM:cpd00792), C29H34N5O18P, charge -4, SMILES C[C@H](OP(=O)([O-])OC[C@@H](O)[C@@H](O)[C@@H](O)CN1C2=CC(O)=CC=C2CC2C(=O)NC(=O)N=C21)C(=O)N[C@@H](CCC(=O)N[C@@H](CCC(=O)[O-])C(=O)[O-])C(=O)[O-]
- H(+) (MNXM1; mnx:PROTON), H, charge 1, SMILES [H+]
- D-glucose 6-phosphate (MNXM1364111; chebi:61548), C6H11O9P, charge -2, SMILES O=P([O-])([O-])OC[C@H]1OC(O)[C@H](O)[C@@H](O)[C@@H]1O
- coenzyme gamma-F420-2 (MNXM1364225; chebi:16848), C29H36N5O18P, charge 0, SMILES C[C@H](OP(=O)(O)OC[C@@H](O)[C@@H](O)[C@@H](O)CN1C2=CC(O)=CC=C2C=C2C(=O)NC(=O)N=C21)C(=O)N[C@@H](CCC(=O)N[C@@H](CCC(=O)O)C(=O)O)C(=O)O

The same reaction in each source database:
- ModelSEED: H+ + D-glucose-6-phosphate + Coenzyme F420 = Reduced coenzyme F420 + 6-phospho-D-glucono-1-5-lactone

Names: D-glucose-6-phosphate:F420 1-oxidoreductase; R09550; glucose-6-phosphate dehydrogenase (coenzyme-F420)
EC numbers: 1.1.98.2 (glucose-6-phosphate dehydrogenase (coenzyme-F420))
Source identifiers: ModelSEED rxn16392
MetaNetX MNXR191365
